Reaction: a wax ester (MNXM10887) + H2O (WATER) = a long-chain fatty acid (MNXM726856) + a long chain fatty alcohol (MNXM731260)
Not balanced or not checked.

The same reaction in each source database:
- Rhea: a long-chain alcohol wax ester + H2O = a long chain fatty alcohol + a long-chain fatty acid + H(+)

Names: wax-ester hydrolase
EC numbers: 3.1.1.50 (wax-ester hydrolase)
Source identifiers: Rhea 13577
MetaNetX MNXR165607
